CDP-diacylglycerol biosynthesis in Salmonella enteritidis PT4 (strain P125109)

Class: Phospholipid metabolism

Sub-pathway: CDP-diacylglycerol from sn-glycerol 3-phosphate
Step 1 of 3: Glycerol-3-phosphate acyltransferase, gene plsB (SEN4004), UniProt B5QZ60, EC 2.3.1.15
  sn-glycerol 3-phosphate + an acyl-CoA = a 1-acyl-sn-glycero-3-phosphate + CoA [RHEA:15325]
  Location: Cell inner membrane; Peripheral membrane protein; Cytoplasmic side
  Evidence for the pathway: by sequence model
